Organism: Bos taurus
Type: enzyme
General function: Involved in chloride channel activity
Specific function: Component of the heteropentameric receptor for GABA, the major inhibitory neurotransmitter in the vertebrate brain. Functions also as histamine receptor and mediates cellular responses to histamine (By similarity). Functions as receptor for diazepines and various anesthetics, such as pentobarbital; these are bound at a separate allosteric effector binding site. Functions as ligand-gated chloride channel.

Associated metabolites
Gamma-Aminobutyric acid; Chlorine

Protein: Gamma-aminobutyric acid receptor subunit beta-1 (gene GABRB1, UniProt P08220, BMDBP01853)